Pathway: heme O biosynthesis
Organism: Escherichia coli O157:H7

Class: Porphyrin-containing compound metabolism

Sub-pathway: heme O from protoheme
Step 1 of 1: Protoheme IX farnesyltransferase, gene cyoE (Z0531), UniProt P0AEA7, EC 2.5.1.141
  heme b + (2E,6E)-farnesyl diphosphate + H2O = Fe(II)-heme o + diphosphate [RHEA:28070]
  Location: Cell inner membrane; Multi-pass membrane protein
  Evidence for the pathway: by sequence model
